4-((diethylamino)sulfonyl)benzoic acid
Homo sapiens, Comparative Toxicogenomics Database, MeSH C047832

Interactions in context:
- 4-((diethylamino)sulfonyl)benzoic acid inhibits the reaction [salicin results in increased activity of TAS2R16 protein] (PMID 21629661)
- 4-((diethylamino)sulfonyl)benzoic acid inhibits the reaction [Phenylthiourea results in increased activity of TAS2R38 protein] (PMID 21629661)

Effects on cell and tissue processes:
- 4-((diethylamino)sulfonyl)benzoic acid inhibits the reaction [[Phenylthiourea results in increased activity of TAS2R38 protein] which results in increased positive regulation of cytosolic calcium ion concentration], in HEK293 Cells (PMID 21629661)
- 4-((diethylamino)sulfonyl)benzoic acid inhibits the reaction [[salicin results in increased activity of TAS2R16 protein] which results in increased positive regulation of cytosolic calcium ion concentration], in HEK293 Cells (PMID 21629661)
